Pathway: urea degradation
Organism: Bacillus sp. (strain TB-90)

Class: Nitrogen metabolism

Sub-pathway: CO(2) and NH(3) from urea (urease route)
Step 1 of 1: Urease subunit gamma, gene ureA, UniProt Q07399, EC 3.5.1.5
  urea + 2 H2O + H(+) = hydrogencarbonate + 2 NH4(+) [RHEA:20557]
  Location: Cytoplasm
  Evidence for the pathway: by sequence model
Step 1 of 1: Urease subunit beta, gene ureB, UniProt Q07398, EC 3.5.1.5
  urea + 2 H2O + H(+) = hydrogencarbonate + 2 NH4(+) [RHEA:20557]
  Location: Cytoplasm
  Evidence for the pathway: by sequence model
Step 1 of 1: Urease subunit alpha, gene ureC, UniProt Q07397, EC 3.5.1.5
  urea + 2 H2O + H(+) = hydrogencarbonate + 2 NH4(+) [RHEA:20557]
  Cofactors: Ni cation
  Location: Cytoplasm
  Evidence for the pathway: by sequence model
